Organism: Oryza sativa subsp. indica (Rice)

Sub-pathway: glycine from 2-phosphoglycolate
Step 2 of 3: Glycolate oxidase 1, gene GLO1, UniProt B8AKX6, EC 1.1.3.15
  glycolate + O2 => glyoxylate + H2O2 [RHEA:25311]
  Cofactors: FMN
  Location: Peroxisome
  Function: Catalyzes the oxidation of glycolate to glyoxylate, with a reduction of O2 to H2O2 (By similarity). Is a key enzyme in photorespiration in plants (By similarity). Can exert a strong regulation over photosynthesis, possibly through a feed-back inhibition on Rubisco activase. Does not seem to play a role in oxalate accumulation (By similarity).
  Evidence for the pathway: by similarity
Step 2 of 3: Glycolate oxidase 2, gene GLO2, UniProt Q01KC2, EC 1.1.3.15
  glycolate + O2 => glyoxylate + H2O2 [RHEA:25311]
  Cofactors: FMN
  Location: Peroxisome
  Evidence for the pathway: by similarity
Step 2 of 3: Glycolate oxidase 3, gene GLO3, UniProt B8AUI3, EC 1.1.3.15
  glycolate + O2 => glyoxylate + H2O2 [RHEA:25311]
  Cofactors: FMN
  Location: Peroxisome
  Evidence for the pathway: by similarity
Step 2 of 3: Glycolate oxidase 5, gene GLO5, UniProt B8B7C5, EC 1.1.3.15
  glycolate + O2 => glyoxylate + H2O2 [RHEA:25311]
  Cofactors: FMN
  Location: Peroxisome
  Evidence for the pathway: by similarity

Pathway: photorespiration (photosynthesis) in Oryza sativa subsp. indica (Rice).
